# KRT75
Organism: Homo sapiens
Identifier: O95678
Protein name: Keratin, type II cytoskeletal 75

Regulation collected from pathway and interaction resources:
- Transcription factors without a cited paper, each regulates transcription of KRT75: E2F1 [PAZAR, RegNetwork, TRED, DoRothEA confidence A]
- Binding partners, no direction known: KRT34 [HuRI, IntAct; PMID 32296183]; NUP62 [HuRI, IntAct; PMID 32296183]; RSPH14 [HuRI, IntAct; PMID 32296183]

Intercellular roles and location: ecm, intracellular